# SPOA0379 - Rhodobacterales

Organism: Rhodobacterales
Source: RegPrecise 3
Regulator type: Transcription factor
Genomes: Silicibacter pomeroyi DSS-3 (6 genes); Roseovarius sp. 217 (7 genes)
Most common sites: GATTGGTCTG-(12)-TATTGGATAT-(6)-CAAGCCAATA, AATTGGTCTG-(12)-AAATGGATAT-(6)-CAGCCCGATT, AATTGGTCTG-(12)-AATTGGATAT-(6)-AAGTCCAATG, AAATGGACTG-(13)-GAGTGGAGCT-(5)-CGAACCGCTT

Regulated gene orthologs, most conserved first:
- dadA (putative D-amino acid oxidoreductase): 2 of 2 genomes (SPOA0380, ROS217_07310)
- potD (spermidine/putrescine ABC transporter, periplasmic substrate-binding protein): 2 of 2 genomes (SPOA0381, ROS217_07315)
- potA (spermidine/putrescine ABC transporter, ATP-binding protein): 2 of 2 genomes (SPOA0382, ROS217_07320)
- potB (spermidine/putrescine ABC transporter, permease protein): 2 of 2 genomes (SPOA0383, ROS217_07325)
- potC (spermidine/putrescine ABC transporter, permease protein): 2 of 2 genomes (SPOA0384, ROS217_07330)
- COG4948 (Muconolactone isomerase (EC 5.3.3.4)): 2 of 2 genomes (SPOA0378, ROS217_07300)

Regulator family: GntR/MocR
